Bis(glutathionyl)spermine (cpd16377) in ModelSEED biochemistry

formula C30H58N10O10S2, charge 2, mass 782.0; SMILES [NH3+][C@@H](CCC(=O)N[C@@H](CS)C(=O)NCC(=O)NCCC[NH2+]CCCC[NH2+]CCCNC(=O)CNC(=O)[C@H](CS)NC(=O)CC[C@H]([NH3+])C(=O)[O-])C(=O)[O-]; InChIKey DTLYCKOAJLQYOS-CMOCDZPBSA-P

Synonyms: N1,N12-Bis(glutathionyl)spermine

KEGG C16563

Formed in:
- ATP + GSH + Glutathionylspermine => ADP + Phosphate + H+ + Bis(glutathionyl)spermine (rxn12043, EC 6.3.1.9)
Consumed in:
- NADP + Bis(glutathionyl)spermine <=> NADPH + H+ + Bis(glutathionyl)spermine disulfide (rxn12046, EC 1.8.1.12)